Lipid Metabolism:Linoleic acid metabolism in an organism that the file does not name
Subsystem of OptFlux repository model iCY1106, a genome-scale metabolic model of an organism that the file does not name. It holds 3 reactions and 8 genes.

1. cytosolic phospholipase A2 (MAL1293), EC 3.1.1.4
   H2O + phosphatidylcholine → linoleate + 1-acylglycerophosphocholine  (cytoplasm)
   Genes: (MA-073-506) or (MA-101-497) or (MA-067-163) or (MA-101-668)

2. beta-keto reductase (MAL1294), EC 1.1.1.-
   nad+ + 13(S)-HODE → NADH + H+ + 13-OxoODE  (mitochondrion)
   Genes: (MA-112-206) or (MA-297-242)

3. beta-keto reductase (MAL1295), EC 1.1.1.-
   nad+ + 13(S)-HODE → H+ + NADH + 13-OxoODE  (cytoplasm)
   Genes: (MA-182-227) or (MA-184-233) or (MA-297-242)